Organism: Homo sapiens
EC: 3.1.3.67, 3.1.3.86, 3.1.3.95
Specific function: Phosphatidylinositol phosphatase required for auditory function. May act by regulating the level of phosphatidylinositol 4,5-bisphosphate (PIP2) level in the basal region of hair bundles. Can dephosphorylate a broad range of phosphatidylinositol phosphates, including phosphatidylinositol 3,4,5-trisphosphate and most phosphatidylinositol monophosphates and diphosphates. Phosphate can be hydrolyzed from the D3 and D5 positions in the inositol ring. Has low tyrosine-protein phosphatase activity; however, the relevance of such activity in vivo is unclear. Plays an important role in adipogenesis of mesenchymal stem cells (MSCs). Regulates the phosphorylation state of AKT1 by suppressing the phosphatidylinositol 3,4,5-trisphosphate (PIP3) level in MSCs and preadipocyte cells.

Reactions
Protein tyrosine phosphate + Water = protein tyrosine + Phosphate (experimental data)

Associated metabolites
Water; Phosphate; Phosphatidylinositol 3,4,5-trisphosphate

Gene Ontology
Biological process: peptidyl-tyrosine dephosphorylation; regulation of fat cell differentiation; inner ear morphogenesis
Cellular component: integral to membrane
Molecular function: protein tyrosine phosphatase activity

Protein: Phosphatidylinositol phosphatase PTPRQ (gene PTPRQ, UniProt Q9UMZ3, HMDBP11903); also called Receptor-type tyrosine-protein phosphatase Q, PTP-RQ, R-PTP-Q